Reaction: 1-20:5(5Z,8Z,11Z,14Z,17Z)-2-lysophosphatidylcholine + H2O = sn-glycerol 3-phosphocholine + (5Z,8Z,11Z,14Z,17Z)-eicosapentaenoate
Not balanced or not checked.
Compounds:
- 1-20:5(5Z,8Z,11Z,14Z,17Z)-2-lysophosphatidylcholine (MNXM1091654; biggM:1agpc205)
- H2O (WATER; mnx:WATER), H2O, charge 0, SMILES [H]O[H]
- sn-glycerol 3-phosphocholine (MNXM1369256; chebi:16870), C8H20NO6P, charge 0, SMILES C[N+](C)(C)CCOP(=O)([O-])OC[C@H](O)CO
- (5Z,8Z,11Z,14Z,17Z)-eicosapentaenoate (MNXM727959; chebi:58562), C20H29O2, charge -1, SMILES CC/C=C\C/C=C\C/C=C\C/C=C\C/C=C\CCCC(=O)[O-]

The same reaction in each source database:
- BiGG: Sn-Glycero-3-phosphocholine + H+ + Timnodonic acid C20:5, n-3 = H2O H2O + 1-20:5(5Z,8Z,11Z,14Z,17Z)-2-lysophosphatidylcholine

Names: Lysophosphatidylcholine hydrolase (20:5(5Z,8Z,11Z,14Z,17Z))

Source identifiers: BiGG LPCH2055Z8Z11Z14Z17Z_sn1_c
MetaNetX MNXR159347
